The DNA-damage response in human biology and disease
The DNA-damage response in human biology and disease. Stephen P. Jackson, et al. Nature. ;461(7267):1071-1078. PMC2906700, F2

a, Normal cells have two DDR pathways, A and B. If one pathway (B) is eliminated, genome instability results, which can foster the evolution of a cancer cell. Addition of a inhibitor targeting the second pathway (A) leads to cell death. Normal cells that still retain an active B pathway, however, survive. b, Treatment with a PARP inhibitor selectively kills HR/BRCA-deficient cells. PARP inhibition impairs the repair of SSBs, which are converted to DSBs in S-phase. Such DSBs are effectively repaired by HR in non-cancerous cells but not in BRCA-deficient cells.
